GPBAR1-mediated signaling via G-alpha-s ("stimulatory", activating adenylate cyclase) following activation by deoxycholate (Human).
Organism: Homo sapiens
Type: Gene Ontology causal activity model

Activities:
1. G protein-coupled bile acid receptor activity, enabled by GPBAR1 [direct assay: PMID 12524422]
   input: GNAS [PMID 32698187]
   occurs in: plasma membrane [PMID 12524422]
   part of: adenylate cyclase-activating G protein-coupled bile acid receptor signaling pathway [PMID 32698187]
   small-molecule activator (+): deoxycholate
   directly positively regulates (+) step 2 (GNAS G protein activity) [direct assay: PMID 37963465]

2. G protein activity, enabled by GNAS [direct assay: PMID 17110384]
   occurs in: cytoplasmic side of plasma membrane [PMID 12135370]
   part of: adenylate cyclase-activating G protein-coupled bile acid receptor signaling pathway [PMID 32698187]
   directly positively regulates (+) step 3 (ADCY6 adenylate cyclase activity) [direct assay: PMID 17110384]

3. adenylate cyclase activity, enabled by ADCY6 [direct assay: PMID 17916776, PMID 23842570]
   output: 3',5'-cyclic AMP [PMID 17916776, PMID 23842570]
   part of: adenylate cyclase-activating G protein-coupled receptor signaling pathway [PMID 17110384]

Gene products: ADCY6, GNAS, GPBAR1